Reaction: H+ + NADPH + O2 + 6,8a-Seco-6,8a-deoxy-5-oxoavermectin ''1b'' aglycone <-> H2O + NADP+ + 5-Oxoavermectin ''1b'' aglycone (SABIO-RK)